Automatic matches of the figure's words to Homo sapiens gene names (unchecked): MTOR, ULK1, LAMP2

Caption: Graphic illustrates the autophagy pathway and its impairment in CRND8 glial cells at two levels: lowered autophagy induction and lysosomal proteolytic dysfunction, which are believed to contribute to AD pathogenesis,, Macroautophagy, hereafter referred to as autophagy, involves induction steps dependent on the inhibition of mTOR, elongation of a membrane structure (phagophore) around a substrate or a region of cytoplasm, closure of this structure to form an autophagosome, fusion of the autophagosome with lysosomes creating an autolysosome within which autophagosomes are degraded by acidic hydrolases, yielding a lysosome. To assess autophagy, we assayed the activation state of mTOR (induction), formation, and translocation of LC3-II to autophagosomes (autophagosome formation), autolysosomal degradation of autophagy substrates, including two autophagy related proteins, LC3-II and p62. Lysosome function is monitored by assay of cathepsin D (CatD) activation (proteolysis), CatD maturation (enzyme activation and lysosomal pH), and lysosomal acidification. The graphic depicts the sites of action of SWNT, internalized by endocytosis, in restoring normal autophagy function by depressing mTOR activity (asterisks) to stimulate autophagy induction and enhancing lysosomal proteolysis by increasing cathepsin activation possibly by restoring normal acidification of lysosomes (asterisks).
Paper: Single-Walled Carbon Nanotubes Alleviate Autophagic/Lysosomal Defects in Primary Glia from a Mouse Model of Alzheimer’s Disease. Xue Xue, et al. Nano Lett. 2014 Sep 10;14(9):5110-5117. PMC4160261, F1
Pathway figure: Single-Walled Carbon Nanotubes Alleviate Autophagic/Lysosomal Defects in Primary Glia from a Mouse Model of Alzheimer’s Disease
